MYO1C: innate immunity interactions
Curated in InnateDB. Organism: Homo sapiens.

GRK5 physically associates with MYO1C (physical association). pull down, epithelial cell, breast adenocarcinoma cell line, PMID 22952844